Type: protein
Organism: Homo sapiens

Curated causal relations that act on it:
- PINK1 (Serine/threonine-protein kinase PINK1, mitochondrial) up-regulates the activity of [this protein] by phosphorylation.
  Evidence (PMID 28358377; Homo sapiens): This would mean that PINK1 knockdown should reduce [this protein] activity, thereby potentiating BAY induced cell death. PINK1 can phosphorylate [this protein] to prevent apoptosis induced by oxidative stress.

Regulated entity: TRAP1
Identifier: Q12931
Protein name: Heat shock protein 75 kDa, mitochondrial